Pathway figure: Diagnosis and management of Barrett’s oesophagus
Paper: Diagnosis and management of Barrett’s oesophagus. Janusz Jankowski, et al. BMJ. 2010;341:c4551. PMC3230123, F1
Automatic matches of the figure's words to Homo sapiens gene names (unchecked): CDKN2A, APC, TP53

Caption: Fig 1 The standard and alternative models of progression of Barrett’s oesophagus to adenocarcinoma of the oesophagus. The standard pathway to cancer is through the oesophagitis-metaplasia-dysplasia-adenocarcinoma sequence. Recently, however, it has been recognised that submucosal glands can also develop into metaplastic cells (alternative pathway A). In addition, squamous oesophagitis can conceivably develop directly into adenocarcinoma via “microscopic metaplasia” without apparently transitioning through endoscopically evident metaplasia (alternative pathway B). The column on the left shows the environmental factors that help facilitate progression of the Barrett’s oesophagus. The column on the right shows the genetic (blue) and epigenetic (red) changes in the evolution of cancer. APC, adenomatous polyposis coli gene
